Reactions with no subsystem in Mycobacterium tuberculosis H37Rv
Subsystem of iEK1008, a genome-scale metabolic model of Mycobacterium tuberculosis H37Rv. It holds 4 reactions and 3 genes.

reaction | equation | compartment | EC | gene rule | PMID
EGTD: S-adenosyl-L-methionine:L-histidine Nalpha-methyltransferase | 3 S-Adenosyl-L-methionine + L-Histidine -> 3 S-Adenosyl-L-homocysteine + 3 H+ + Hercynine | cytosol | - | egtD | -
DGTP8OXO: RXN-11410 | DGTP + 2 Hydroxide ion -> 8-oxo-dGTP + H2O | cytosol | - | - | -
DGTP8DETOX: 8-oxo-dGTP diphosphohydrolase | 8-oxo-dGTP + H2O -> 8-oxo-dGMP + H+ + Diphosphate | cytosol | - | mutT3 or mutT2 | -
GTP8OXO: RXN-11409 | GTP + 2 Hydroxide ion -> 8-oxo-GTP + H2O | cytosol | - | - | -

Genes: egtD, mutT3, mutT2